Curated chemical-gene interactions, Comparative Toxicogenomics Database
Organism: Rattus norvegicus

Interactions in context:
- mirdametinib inhibits the reaction [the compound inhibits the reaction [Dietary Fats results in increased expression of ACACA protein]] (PMID 36120828)
- the compound inhibits the reaction [Dietary Fats results in increased expression of ACACA mRNA] (PMID 36120828)
- the compound inhibits the reaction [Dietary Fats results in increased expression of ACACA protein] (PMID 36120828)
- the compound inhibits the reaction [Dietary Fats results in decreased expression of ADIPOQ mRNA] (PMID 36120828)
- the compound inhibits the reaction [Dietary Fats results in decreased expression of ADIPOQ protein] (PMID 36120828)
- the compound inhibits the reaction [Dietary Fats results in increased expression of BAX protein] (PMID 36120828)
- the compound inhibits the reaction [Dietary Fats results in decreased expression of BCL2 protein] (PMID 36120828)
- the compound inhibits the reaction [Dietary Fats results in increased cleavage of CASP3 protein] (PMID 36120828)
- the compound inhibits the reaction [Dietary Fats results in increased expression of CEBPA mRNA] (PMID 36120828)
- the compound inhibits the reaction [Dietary Fats results in increased expression of CEBPA protein] (PMID 36120828)
- mirdametinib inhibits the reaction [the compound inhibits the reaction [Dietary Fats results in decreased expression of CPT1C protein]] (PMID 36120828)
- the compound inhibits the reaction [Dietary Fats results in decreased expression of CPT1C mRNA] (PMID 36120828)
- the compound inhibits the reaction [Dietary Fats results in decreased expression of CPT1C protein] (PMID 36120828)
- the compound inhibits the reaction [Dietary Fats results in increased expression of FASN mRNA] (PMID 36120828)
- the compound inhibits the reaction [Dietary Fats results in increased expression of FASN protein] (PMID 36120828)
- the compound inhibits the reaction [Dietary Fats results in decreased expression of LIPE mRNA] (PMID 36120828)
- the compound inhibits the reaction [Dietary Fats results in decreased expression of LIPE protein] (PMID 36120828)
- mirdametinib inhibits the reaction [the compound inhibits the reaction [Dietary Fats results in decreased expression of MAP2K1 protein]] (PMID 36120828)
- the compound inhibits the reaction [Dietary Fats results in decreased expression of MAP2K1 protein] (PMID 36120828)
- mirdametinib inhibits the reaction [the compound inhibits the reaction [Dietary Fats results in decreased expression of MAP2K2 protein]] (PMID 36120828)
- the compound inhibits the reaction [Dietary Fats results in decreased expression of MAP2K2 protein] (PMID 36120828)
- mirdametinib inhibits the reaction [the compound inhibits the reaction [Dietary Fats results in decreased expression of MAPK1 protein]] (PMID 36120828)
- the compound inhibits the reaction [Dietary Fats results in decreased phosphorylation of MAPK1 protein] (PMID 36120828)
- mirdametinib inhibits the reaction [the compound inhibits the reaction [Dietary Fats results in decreased expression of MAPK3 protein]] (PMID 36120828)
- the compound inhibits the reaction [Dietary Fats results in decreased phosphorylation of MAPK3 protein] (PMID 36120828)
- the compound inhibits the reaction [Dietary Fats results in decreased expression of PNPLA2 mRNA] (PMID 36120828)
- the compound inhibits the reaction [Dietary Fats results in decreased expression of PNPLA2 protein] (PMID 36120828)
- the compound inhibits the reaction [Dietary Fats results in increased expression of PPARG mRNA] (PMID 36120828)
- the compound inhibits the reaction [Dietary Fats results in increased expression of PPARG protein] (PMID 36120828)

Effects on cell and tissue processes:
- mirdametinib inhibits the reaction [the compound inhibits the reaction [Dietary Fats results in increased apoptotic process]], in Myocytes, Cardiac (PMID 36120828)
- the compound inhibits the reaction [Dietary Fats results in increased apoptotic process], in Myocytes, Cardiac (PMID 36120828)

Compound: polyphyllin I (MeSH C556217)
